cardiolipin biosynthesis I (MetaCyc pathway)

9 reactions in ModelSEED biochemistry, ordered through shared intermediates.

1. H2O + phosphatidylglycerophosphate (1-18:1(9Z), 2-16:1) => Phosphate + 1-18:1-2-16:0-phosphatidylglycerol
  RXN-13313.c, rxn20527; EC 3.1.3.27; dG'0 -2.9 +/- 0.3 kcal/mol (eQuilibrator)
2. Glycerol-3-phosphate + CDPDIACYLGLYCEROL <=> CMP + H+ + L-1-PHOSPHATIDYL-GLYCEROL-P
  3-phosphatidyl-1'-glycerol-3'-phosphate synthase, rxn20547; EC 2.7.8.5
3. H2O + L-1-PHOSPHATIDYL-GLYCEROL-P <=> Phosphate + L-1-PHOSPHATIDYL-GLYCEROL
  phosphatidylglycerol phosphatase, rxn20526; EC 3.1.3.27
4. 2 L-1-PHOSPHATIDYL-GLYCEROL <=> Glycerol + CARDIOLIPIN
  CARDIOLIPSYN-RXN.c, rxn19256; EC 2.7.8.-
5. Glycerol-3-phosphate + CDP-1,2-dipalmitoylglycerol <=> CMP + H+ + 1,2-dipalmitoyl-phosphatidylglycerol-phosphate
  3-phosphatidyl-1'-glycerol-3'-phosphate synthase, rxn20553; EC 2.7.8.5
6. H2O + 1,2-dipalmitoyl-phosphatidylglycerol-phosphate => Phosphate + 1,2-dihexadecanoyl-sn-glycero-3-phospho-(1'-sn-glycerol)
  phosphatidylglycerol phosphatase, rxn36937; EC 3.1.3.27; dG'0 -2.9 +/- 0.3 kcal/mol (eQuilibrator)
7. H2O + Phosphatidylglycerophosphate (dihexadec-9-enoyl, n-C16:1) => Phosphate + phosphatidylglycerol (dihexadec-9-enoyl, n-C16:1)
  phosphatidylglycerol phosphatase, rxn36938; EC 3.1.3.27; dG'0 -2.9 +/- 0.3 kcal/mol (eQuilibrator)
8. Glycerol-3-phosphate + CDP-1,2-dioctadecanoylglycerol <=> CMP + H+ + phosphatidylglycerophosphate (dioctadecanoyl, n-C18:0)
  3-phosphatidyl-1'-glycerol-3'-phosphate synthase, rxn36951; EC 2.7.8.5
9. H2O + phosphatidylglycerophosphate (dioctadecanoyl, n-C18:0) => Phosphate + phosphatidylglycerol (dioctadecanoyl, n-C18:0)
  phosphatidylglycerol phosphatase, rxn36936; EC 3.1.3.27; dG'0 -2.9 +/- 0.3 kcal/mol (eQuilibrator)

Classes: Cardiolipin Biosynthesis; Phospholipid Biosynthesis; Fatty Acid and Lipid Biosynthesis

Contained in: superpathway of phospholipid biosynthesis I (bacteria)